Pathway: pyridoxine 5'-phosphate biosynthesis
Organism: Synechococcus sp. (strain RCC307)

Class: Cofactor biosynthesis

Sub-pathway: pyridoxine 5'-phosphate from D-erythrose 4-phosphate
Step 4 of 5: 4-hydroxythreonine-4-phosphate dehydrogenase, gene pdxA (SynRCC307_0033), UniProt A5GPX7, EC 1.1.1.262
  4-(phosphooxy)-L-threonine + NAD(+) = 3-amino-2-oxopropyl phosphate + CO2 + NADH [RHEA:32275]
  Cofactors: a divalent metal cation
  Location: Cytoplasm
  Evidence for the pathway: by sequence model
Step 5 of 5: Pyridoxine 5'-phosphate synthase, gene pdxJ (SynRCC307_1553), UniProt A5GU97, EC 2.6.99.2
  3-amino-2-oxopropyl phosphate + 1-deoxy-D-xylulose 5-phosphate = pyridoxine 5'-phosphate + phosphate + 2 H2O + H(+) [RHEA:15265]
  Location: Cytoplasm
  Function: Catalyzes the complicated ring closure reaction between the two acyclic compounds 1-deoxy-D-xylulose-5-phosphate (DXP) and 3-amino-2-oxopropyl phosphate (1-amino-acetone-3-phosphate or AAP) to form pyridoxine 5'-phosphate (PNP) and inorganic phosphate.
  Evidence for the pathway: by sequence model
